LPS lipid A biosynthesis in Mycolicibacterium gilvum (strain PYR-GCK) (Mycobacterium gilvum (strain PYR-GCK))

Class: Bacterial outer membrane biogenesis

Member: Bifunctional protein GlmU, gene glmU (Mflv_1944), UniProt A4T6M7, EC 2.7.7.23, 2.3.1.157
  alpha-D-glucosamine 1-phosphate + acetyl-CoA = N-acetyl-alpha-D-glucosamine 1-phosphate + CoA + H(+) [RHEA:13725]
  N-acetyl-alpha-D-glucosamine 1-phosphate + UTP + H(+) = UDP-N-acetyl-alpha-D-glucosamine + diphosphate [RHEA:13509]
  Cofactors: Mg(2+)
  Location: Cytoplasm
  Function: Catalyzes the last two sequential reactions in the de novo biosynthetic pathway for UDP-N-acetylglucosamine (UDP-GlcNAc). The C-terminal domain catalyzes the transfer of acetyl group from acetyl coenzyme A to glucosamine-1-phosphate (GlcN-1-P) to produce N-acetylglucosamine-1-phosphate (GlcNAc-1-P), which is converted into UDP-GlcNAc by the transfer of uridine 5-monophosphate (from uridine 5-triphosphate), a reaction catalyzed by the N-terminal domain.
  Evidence for the pathway: by sequence model
